LMLN (leishmanolysin-like (metallopeptidase M8 family))
Signalling relations curated in SPIKE. Organism: Homo sapiens.

- Interacts with: HIF1AN (Y2H) [PMID 16189514]; PINX1 (IP) [PMID 17353931]